MNXR123955: Salicin transport via proton symport

Reaction: PMF [side 1] + salicin [side 1] = PMF [side 2] + salicin [side 2]
Mass and charge balanced. Transport between compartments.
Compounds:
- PMF (MNXM01; mnx:PMF), H, charge 1, SMILES [H+]
- salicin (MNXM2561; chebi:17814), C13H18O7, charge 0, SMILES OCC1=C(O[C@@H]2O[C@H](CO)[C@@H](O)[C@H](O)[C@H]2O)C=CC=C1

The same reaction in each source database:
- MetaCyc TRANS-RXN-246: salicin [outside] + H+ [outside] => salicin [inside] + H+ [inside]
- ModelSEED rxn12540 (Salicin transport via proton symport): H+ [outside] + Salicin [outside] = H+ [inside] + Salicin [inside]
